Croscarmellose sodium (JP18/NF)
KEGG drug D03608
Also called: Ac-Di-Sol (TN)

[Efficacy]
- Pharmaceutic aid (tablet disintegrant)

[Classification]
- Drugs listed in the Japanese Pharmacopoeia > Chemicals

[Cross-references]
- CAS: 74811-65-7
- PubChem: 17397716
- NIKKAJI: J2.500.397G
